One subsystem of Published model iRS1597, a genome-scale metabolic model of Arabidopsis thaliana: 21 reactions and 22 genes.
The model file names no subsystems; reactions are grouped by the subsystem or pathway that their identifiers have in BiGG, VMH, KEGG or MetaCyc, so a group may be only a fragment of its pathway.

1. S-adenosyl-L-methionine:jasmonate O-methyltransferase
   S-Adenosyl-L-homocysteine + Methyl jasmonate <=> S-Adenosyl-L-methionine + (-)-Jasmonic acid  (cytoplasm)
   Genes: JMT

2. (9Z,11E,14Z)-(13S)-hydroperoxyoctadeca-9,11,14-trienoate
   H2O + (9Z,15Z)-(13S)-12,13-Epoxyoctadeca-9,11,15-trienoic acid => 13(S)-HPOT  (cytoplasm)
   Genes: AOS

3. R07864_c
   Oxygen + (9Z,12Z,15Z)-Octadecatrienoic acid => 9(S)-HPOT  (cytoplasm)
   Genes: LOX3 or LOX1 or LOX6 or LOX4 or LOX5 or LOX2

4. R07865_c
   H2O + 9,10-EOT => 9(S)-HPOT  (cytoplasm)
   Genes: AOS

5. R07868_c
   9-Oxononanoic acid + 3,6-Nonadienal => 9(S)-HPOT  (cytoplasm)
   Genes: HPL1

6. R07869_c
   Oxygen + (9Z,12Z,15Z)-Octadecatrienoic acid => 13(S)-HPOT  (cytoplasm)
   Genes: LOX3 or LOX1 or LOX6 or LOX4 or LOX5 or LOX2

7. R07870_c
   3-Hexenal + 12-Oxo-9(Z)-dodecenoic acid => 13(S)-HPOT  (cytoplasm)
   Genes: HPL1

8. R07887_c
   Diphosphate + AMP + H+ + OPC8-CoA => ATP + CoA + 8-[(1R,2R)-3-Oxo-2-{(Z)-pent-2-enyl}cyclopentyl]octanoate  (cytoplasm)
   Genes: OPCL1

9. 8-[(1R,2R)-3-oxo-2-{(Z)-pent-2-enyl}cyclopentyl]octanoate:NADP+
   NADP+ + 8-[(1R,2R)-3-Oxo-2-{(Z)-pent-2-enyl}cyclopentyl]octanoate <=> NADPH + H+ + 12-OPDA  (cytoplasm)
   Genes: OPR1

10. R07888_c
   FAD + OPC8-CoA => FADH2 + trans-2-Enoyl-OPC8-CoA  (cytoplasm)
   Genes: ACX3 or ACX6 or ACX5 or ACX4 or ACX1 or ACX2

11. R07889_c
   H2O + trans-2-Enoyl-OPC8-CoA => 3-Hydroxy-OPC8-CoA  (cytoplasm)
   Genes: MFP2 and AIM1

12. R07890_c
   NAD+ + 3-Hydroxy-OPC8-CoA => NADH + H+ + 3-Oxo-OPC8-CoA  (cytoplasm)
   Genes: MFP2 and AIM1

13. R07891_c
   CoA + 3-Oxo-OPC8-CoA => Acetyl-CoA + OPC6-CoA  (cytoplasm)
   Genes: PKT4 or (PKT3 and KAT5)

14. R07892_c
   FAD + OPC6-CoA => FADH2 + trans-2-Enoyl-OPC6-CoA  (cytoplasm)
   Genes: ACX3 or ACX6 or ACX5 or ACX4 or ACX1 or ACX2

15. R07893_c
   H2O + trans-2-Enoyl-OPC6-CoA => 3-Hydroxy-OPC6-CoA  (cytoplasm)
   Genes: MFP2 and AIM1

16. R07894_c
   NAD+ + 3-Hydroxy-OPC6-CoA => NADH + H+ + 3-Oxo-OPC6-CoA  (cytoplasm)
   Genes: MFP2 and AIM1

17. R07895_c
   CoA + 3-Oxo-OPC6-CoA => Acetyl-CoA + OPC4-CoA  (cytoplasm)
   Genes: PKT4 or (PKT3 and KAT5)

18. R07896_c
   FAD + OPC4-CoA => FADH2 + trans-2-Enoyl-OPC4-CoA  (cytoplasm)
   Genes: ACX3 or ACX6 or ACX5 or ACX4 or ACX1 or ACX2

19. R07897_c
   H2O + trans-2-Enoyl-OPC4-CoA => 3-Hydroxy-OPC4-CoA  (cytoplasm)
   Genes: MFP2 and AIM1

20. R07898_c
   NAD+ + 3-Hydroxy-OPC4-CoA => NADH + H+ + 3-Oxo-OPC4-CoA  (cytoplasm)
   Genes: MFP2 and AIM1

21. R07899_c
   CoA + 3-Oxo-OPC4-CoA => Acetyl-CoA + (+)-7-Isojasmonic acid CoA  (cytoplasm)
   Genes: PKT4 or (PKT3 and KAT5)

Subsystem: alpha-Linolenic acid metabolism